# probable transcriptional regulator (PA1599)

Organism: Pseudomonas aeruginosa PAO1
Location: Cytoplasmic
General function: regulation of transcription, DNA-templated
Specific function: sequence-specific DNA binding transcription factor activity, DNA binding, sequence-specific DNA binding